A drug group

Class:
* Neuropsychiatric agent
* DG01571  Nicotinic cholinergic receptor partial agonist

The drug group described above: Pozanicline
KEGG drug group DG01288

Members:
* D09367  Pozanicline (USAN)
* D09368  Pozanicline tartrate (USAN)
